Organism: Bacillus pumilus SAFR-032
Source: RegPrecise 3
Regulator type: Transcription factor
Regulation mode: repressor (activator)
Size: 4 genes in 2 operons
Method: comparative genomics reconstruction; positions are relative to the first gene's start codon

Regulated operons:
Operon mntH
  Site: AAAATTGCATCAAGGAAACATT at -63 (score 5.8)
  mntH (BPUM_0413): Manganese transport protein MntH
Operon mntB-mntD-mntA
  Site: AAAGTTTCCCTAAGGAAACAAA at -119 (score 5.8)
  mntB (BPUM_3011): Manganese ABC transporter (ATP-binding protein)
  mntD (BPUM_3012): Manganese ABC transporter (permease)
  mntA (BPUM_3013): Manganase ABC transporter (binding protein)

Regulon: MntR regulon
Biological process: Manganese homeostasis
Effector: Manganese ion, (Mn2+)
Regulator family: DtxR
Regulator locus tag: BPUM_2184
Regulog: MntR - Bacillales
